Organism: Syntrophobacter fumaroxidans (strain DSM 10017 / MPOB)

Member: NADPH-dependent 7-cyano-7-deazaguanine reductase, gene queF (Sfum_1983), UniProt A0LJR4, EC 1.7.1.13
  7-aminomethyl-7-carbaguanine + 2 NADP(+) = 7-cyano-7-carbaguanine + 2 NADPH + 3 H(+) [RHEA:13409]
  Location: Cytoplasm
  Evidence for the pathway: by sequence model
Member: Queuine tRNA-ribosyltransferase, gene tgt (Sfum_0565), UniProt A0LFR2, EC 2.4.2.29
  7-aminomethyl-7-carbaguanine + guanosine(34) in tRNA = 7-aminomethyl-7-carbaguanosine(34) in tRNA + guanine [RHEA:24104]
  Cofactors: Zn(2+)
  Function: Catalyzes the base-exchange of a guanine (G) residue with the queuine precursor 7-aminomethyl-7-deazaguanine (PreQ1) at position 34 (anticodon wobble position) in tRNAs with GU(N) anticodons (tRNA-Asp, -Asn, -His and -Tyr). Catalysis occurs through a double-displacement mechanism. The nucleophile active site attacks the C1' of nucleotide 34 to detach the guanine base from the RNA, forming a covalent enzyme-RNA intermediate. The proton acceptor active site deprotonates the incoming PreQ1, allowing a nucleophilic attack on the C1' of the ribose to form the product. After dissociation, two additional enzymatic reactions on the tRNA convert PreQ1 to queuine (Q), resulting in the hypermodified nucleoside queuosine (7-(((4,5-cis-dihydroxy-2-cyclopenten-1-yl)amino)methyl)-7-deazaguanosine).
  Evidence for the pathway: by sequence model

Pathway: tRNA-queuosine biosynthesis (trna modification) in Syntrophobacter fumaroxidans (strain DSM 10017 / MPOB).
